CHSY1: pathway-derived functional interactions
Reactome functional interaction network. Organism: Homo sapiens.

- CHSY1 acts on [catalysis] BCAN, BGN, CSPG4, CSPG5, DCN, NCAN, VCAN.